Nek1 (MGI:MGI:97303)
Organism: Mus musculus
Type: Gene Ontology causal activity model

Annotated activities:
- Nek1 acts causally upstream of or within spermatogenesis [PMID 10618398]
- Nek1 acts causally upstream of or within DNA damage response [PMID 15604234]
- Nek1 acts causally upstream of or within response to ionizing radiation [PMID 15604234]
- Nek1 acts causally upstream of or within multicellular organism growth [PMID 10618398]
- Nek1 acts causally upstream of or within kidney development [PMID 10618398]
- Nek1 has protein kinase activity [PMID 15604234]
Other statements:
- Nek1 (located in cytoplasm) [PMID 15604234]
- Nek1 (located in nucleus) [PMID 19699716]